GUCA1B
Organism: Homo sapiens
Protein name: Guanylyl cyclase-activating protein 2

Receptors in cell-cell communication lists:
GUCY2D (Retinal guanylyl cyclase 1): listed by Guide to Pharmacology (via LIANA), OmniPath ligrecextra; stimulation; PMID 9931003
GUCY2F (Retinal guanylyl cyclase 2): listed by Guide to Pharmacology (via LIANA), OmniPath ligrecextra; stimulation; PMID 9698373